Caption: Scheme representing some of the proposed metabolic pathways for the conversion of adenosine and inosine into different substrates for the glycolytic pathway. The diagram also shows an alternative way to produce energy in the absence of glucose during hypoxic injury.
Paper: Adenosine and inosine exert cytoprotective effects in an in vitro model of liver ischemia-reperfusion injury. KATALIN MÓDIS, et al. Int J Mol Med. 2013 Feb;31(2):437-446. PMC3981016, F8
Pathway figure: Scheme representing some of the proposed metabolic pathways for the conversion of adenosine and inosine into different substrates for the glycolytic pathway
